Pathway figure: The major pathways by which leptin interacts with the hypothalamic–pituitary–thyroid axis
Paper: Thyroid Hormone and Leptin in the Testis. Cristiane Fonte Ramos, et al. Front Endocrinol (Lausanne). 2014;5:198. PMC4243692, F2

Caption: The major pathways by which leptin interacts with the hypothalamic–pituitary–thyroid axis. The hypophysiotropic TRH neurons are metabolic integrators that are regulated by leptin and the thyroid hormones. TRH is secreted from the PVN of the hypothalamus and stimulates the anterior portion of the pituitary gland to produce and secrete TSH, whose function is to stimulate the thyroid gland to produce the thyroid hormones, T4 and T3. These hormones regulate the activity of TRH neurons in the hypothalamus by a classical negative feedback pathway. Leptin stimulates TRH secretion in the hypothalamus. Leptin produced in the pituitary is capable of inhibiting TSH secretion. Leptin secretion from adipose tissues is regulated by stimulatory factors such as TSH, glucocorticoids, T4 and T3 and insulin as well as inhibitory factors such as, cold and free fatty acids. Leptin and the thyroid hormones, T4 and T3, have a role in puberty; however, whereas the leptin role is permissive, the T4 and T3 role remains uncertain. The arrays indicate: solid (stimulatory), dashed (inhibitory), dotted (uncertain) signals. TRH, thyreotrophin release hormone; TSH, pituitary tireotropin; T3, 3,5,3′-triiodo-l-thyronine; T4, thyroxine. See text for details.
